Reaction: S-Adenosyl-L-methionine + (2R,3R)/(2S,3S)-3-Isopropylmalate <-> Unknown + S-Adenosyl-L-homocysteine (SABIO-RK)
MetaNetX Reaction: MNXR172902

Saccharomyces cerevisiae: trans-aconitate 3-methyltransferase (EC 2.1.1.145).
  - S-Adenosyl-L-methionine + (2R,3R)/(2S,3S)-3-Isopropylmalate => Unknown + S-Adenosyl-L-homocysteine; rate law Michaelis-Menten; recombinant; pH 7, 30 °C; concentration((2R,3R)/(2S,3S)-3-Isopropylmalate) 0 to 0.001 M, Vmax/Km((2R,3R)/(2S,3S)-3-Isopropylmalate) 0.00017 l g^-1 s^-1, concentration(S-Adenosyl-L-methionine) 1e-05 M, Vmax 7.333e-08 mol s^-1 g^-1, concentration(unknown compound) 0.0008 mg/ml, Km((2R,3R)/(2S,3S)-3-Isopropylmalate) 0.000428 M
Also curated for: Saccharomyces cerevisiae EC 2.1.1.145 trans-aconitate 3-methyltransferase (PMID 15147181).